MNXR120220: reaction in the MetaNetX namespace

Reaction: alpha-D-Man-(1->2)-alpha-D-Man-(1->2)-alpha-D-Man-(1->3)-[alpha-D-Man-(1->6)]-beta-D-Man-(1->4)-beta-D-GlcNAc-(1->4)-alpha-D-GlcNAc-diphosphodolichol [side 1] = alpha-D-Man-(1->2)-alpha-D-Man-(1->2)-alpha-D-Man-(1->3)-[alpha-D-Man-(1->6)]-beta-D-Man-(1->4)-beta-D-GlcNAc-(1->4)-alpha-D-GlcNAc-diphosphodolichol [side 2]
Mass and charge balanced. Transport between compartments.
Compounds:
- alpha-D-Man-(1->2)-alpha-D-Man-(1->2)-alpha-D-Man-(1->3)-[alpha-D-Man-(1->6)]-beta-D-Man-(1->4)-beta-D-GlcNAc-(1->4)-alpha-D-GlcNAc-diphosphodolichol (MNXM726732; metacycM:CPD-5164), C126H208N2O42P2, charge -2, SMILES CC(=O)N[C@H]1[C@H](O[C@H]2[C@H](O)[C@@H](NC(C)=O)[C@@H](OP(=O)([O-])OP(=O)([O-])OCCC(C)CC/C=C(/C)CC/C=C(/C)CC/C=C(/C)CC/C=C(/C)CC/C=C(/C)CC/C=C(/C)CC/C=C(/C)CC/C=C(/C)CC/C=C(/C)CC/C=C(/C)CC/C=C(/C)CC/C=C(/C)CC/C=C(\C)CC/C=C(\C)CCC=C(C)C)O[C@@H]2CO)O[C@H](CO)[C@@H](O[C@@H]2O[C@H](CO[C@H]3O[C@H](CO)[C@@H](O)[C@H](O)[C@@H]3O)[C@@H](O)[C@H](O[C@H]3O[C@H](CO)[C@@H](O)[C@H](O)[C@@H]3O[C@H]3O[C@H](CO)[C@@H](O)[C@H](O)[C@@H]3O[C@H]3O[C@H](CO)[C@@H](O)[C@H](O)[C@@H]3O)[C@@H]2O)[C@@H]1O

The same reaction in each source database:
- MetaCyc RXN-16592: alpha-D-Man-(1->2)-alpha-D-Man-(1->2)-alpha-D-Man-(1->3)-[alpha-D-Man-(1->6)]-beta-D-Man-(1->4)-beta-D-GlcNAc-(1->4)-alpha-D-GlcNAc-diphosphodolichol [inside] => alpha-D-Man-(1->2)-alpha-D-Man-(1->2)-alpha-D-Man-(1->3)-[alpha-D-Man-(1->6)]-beta-D-Man-(1->4)-beta-D-GlcNAc-(1->4)-alpha-D-GlcNAc-diphosphodolichol [outside]
- ModelSEED rxn47751: CPD-5164 [inside] = CPD-5164 [outside]
